Organism: Homo sapiens
Source: DIANA-TarBase

Experimentally supported targets (59):
FZD3, GALNT3, QKI, AKIRIN1, UNC13A, CLIC4, PNP, UBR4, FOSB, PTCD3, PURB, TMEM102, MUC6, UBA6, CAPNS1, SZRD1, PARP3, ELMO2, ABL2, VMP1, IRF2BP2, ZNF213, AFF1, PLEKHA6, TMCC3,
PHF20, ZEB2, PKN2, GP2, ZBTB41, MEF2D, USP12, EIF3I, GFOD1, RHBDD1, ALDOA, ATG9A, RSL1D1, GIT1, KCNN3, CUL3, EIF3A, DRAM2, SMAD2, MUC3A, PELI1, GAPVD1, TMED10, TCF25, ERO1A,
FHIP1A, IST1, VPS13D, IQCN, ATP5PB, E2F4, PABPC1L, TGFBRAP1, MTDH

microRNA: hsa-miR-122-5p
